# ADGRB3
Organism: Homo sapiens
Identifier: O60242
Protein name: Adhesion G protein-coupled receptor B3

Regulation collected from pathway and interaction resources:
- C1QL1 (C1q-related factor) acts on ADGRB3 [CellChatDB, CellPhoneDB, ICELLNET; PMID 31462748, 21262840, 28968187]
- C1QL2 (Complement C1q-like protein 2) acts on ADGRB3 [CellChatDB, CellPhoneDB, ICELLNET; PMID 31462748, 21262840, 28968187]
- C1QL3 (Complement C1q-like protein 3) acts on ADGRB3 [CellChatDB, CellPhoneDB, ICELLNET; PMID 31462748, 21262840, 28968187]
- C1QL4 (Complement C1q-like protein 4) acts on ADGRB3 [CellChatDB, CellPhoneDB, ICELLNET; PMID 31462748, 21262840, 28968187]
- E2F4 (Transcription factor E2F4) regulates transcription of ADGRB3 [HTRIdb; PMID 17531812]
- FOXP3 (Forkhead box protein P3) regulates transcription of ADGRB3 [HTRIdb; PMID 20554955]

Intercellular roles and location: adhesion, cell surface, extracellular, intracellular, matrix adhesion, plasma membrane, plasma membrane transmembrane, receptor, transmembrane